L-threonate 2-dehydrogenase
Rhea reaction RHEA:52548

Enzyme classification: EC 1.1.1.411, L-threonate 2-dehydrogenase
Equation: L-threonate + NAD(+) = 2-dehydro-L-erythronate + NADH + H(+)
Participants:
- L-threonate: CHEBI:57561; formula C4H7O5, charge -1; SMILES O=C([O-])[C@H](O)[C@@H](O)CO
- NAD(+) [NAD(1−)]: CHEBI:57540; formula C21H26N7O14P2, charge -1; SMILES NC(=O)c1ccc[n+]([C@@H]2O[C@H](COP(=O)([O-])OP(=O)([O-])OC[C@H]3O[C@@H](n4cnc5c(N)ncnc54)[C@H](O)[C@@H]3O)[C@@H](O)[C@H]2O)c1
- 2-dehydro-L-erythronate [(S)-3,4-dihydroxy-2-oxobutanoate]: CHEBI:136669; formula C4H5O5, charge -1; SMILES O=C([O-])C(=O)[C@@H](O)CO
- NADH [NADH(2−)]: CHEBI:57945; formula C21H27N7O14P2, charge -2; SMILES NC(=O)C1=CN([C@@H]2O[C@H](COP(=O)([O-])OP(=O)([O-])OC[C@H]3O[C@@H](n4cnc5c(N)ncnc54)[C@H](O)[C@@H]3O)[C@@H](O)[C@H]2O)C=CC1
- H(+) [hydron]: CHEBI:15378; formula H, charge 1; SMILES [H+]
Reaction SMILES (left to right): O=C([O-])[C@H](O)[C@@H](O)CO.NC(=O)C1=CC=C[N+]([C@@H]2O[C@H](COP(=O)([O-])OP(=O)([O-])OC[C@H]3O[C@@H](N4C=NC5=C4N=CN=C5N)[C@H](O)[C@@H]3O)[C@@H](O)[C@H]2O)=C1>>O=C([O-])C(=O)[C@@H](O)CO.NC(=O)C1=CN([C@@H]2O[C@H](COP(=O)([O-])OP(=O)([O-])OC[C@H]3O[C@@H](N4C=NC5=C4N=CN=C5N)[C@H](O)[C@@H]3O)[C@@H](O)[C@H]2O)C=CC1.[H+]
Status: approved, chemically balanced.
Cross-references: MetaCyc RXN-18590

Enzymes curated in Swiss-Prot (5 proteins, 5 organisms):
- Cupriavidus necator (strain ATCC 17699 / DSM 428 / KCTC 22496 / NCIMB 10442 / H16 / Stanier 337) (Ralstonia eutropha): ltnD, L-threonate dehydrogenase (Q0KBC7; experimental; PMID:27402745)
- Escherichia coli O6:H1 (strain CFT073 / ATCC 700928 / UPEC): ltnD, L-threonate dehydrogenase (A0A0H2VA68; experimental; PMID:27402745)
- Haemophilus influenzae (strain ATCC 51907 / DSM 11121 / KW20 / Rd): ltnD, L-threonate dehydrogenase (P44979; experimental; PMID:27402745)
- Pectobacterium atrosepticum (strain SCRI 1043 / ATCC BAA-672) (Erwinia carotovora subsp. atroseptica): ltnD, L-threonate dehydrogenase (Q6CZ26; experimental; PMID:27402745)
- Escherichia coli (strain K12): ltnD, L-threonate dehydrogenase (Q46888; by similarity)

Literature: PMID:27402745
